linear furanocoumarin biosynthesis

Organisms with evidence: Ammi majus
Source: PlantCyc 17.0

Identifier: PWY-5365
Pathway class: Coumarins Biosynthesis
Expected taxonomic range: Magnoliopsida
References: PMID 12943761, 15009205, 2828055, 3181429, 1366425

Summary:
Linear furanocoumarin biosynthesis is stimulated by fungal elicitors [PMID 6682038, 8062387] and stresses, such as wounding or acid fog, and serve to reinforce the cell wall. Biosynthesis of bergapten is the last fully elucidated step in this biosynthetic pathway. Further hydoxylated and methyl ester forms are known to be produced through a series of as yet unidentified reactions.

Reactions in order:
1. umbelliferone + prenyl pyrophosphate => demethylsuberosin + pyrophosphate (EC 2.5.1.139; RXN-8382)
   enzyme: prenyltransferase [Ammi majus], gene not recorded; located in endoplasmic reticulum membrane
2. demethylsuberosin + dioxygen + a reduced [NADPH-hemoprotein reductase] => (+)-marmesin + an oxidized [NADPH-hemoprotein reductase] + H2O (EC 1.14.14.66; RXN-8383)
   enzyme: marmesin synthase [Ammi majus], gene not recorded; inhibited by carbon monoxide, tetcyclacis, ketoconazole; located in endoplasmic reticulum membrane
3. (+)-marmesin + a reduced [NADPH-hemoprotein reductase] + dioxygen => psoralen + an oxidized [NADPH-hemoprotein reductase] + acetone + H2O (EC 1.14.14.141; RXN-8386)
   enzyme: psoralen synthase [Ammi majus], gene not recorded; inhibited by tetcyclacis, ketoconazole, carbon monoxide; located in endoplasmic reticulum lumen
4. psoralen + a reduced [NADPH-hemoprotein reductase] + dioxygen => xanthotoxol + an oxidized [NADPH-hemoprotein reductase] + H2O (EC 1.14.14; RXN-24190)
   no enzyme is linked to this step in the database
5. S-adenosyl-L-methionine + xanthotoxol => H+ + S-adenosyl-L-homocysteine + xanthotoxin (EC 2.1.1.70; RXN-12092)
   no enzyme is linked to this step in the database
6. xanthotoxin + a reduced [NADPH-hemoprotein reductase] + dioxygen => 5-hydroxyxanthotoxin + an oxidized [NADPH-hemoprotein reductase] + H2O (EC 1.14.14.164; RXN-20028)
   enzyme: 8-methoxypsoralen 5-monooxygenase [Arabidopsis thaliana], encoded by AT4G31940; evidence: PMID 18291319, 29581584. Note: CYP82C4 was first described as a cytochrmoe P-450 that hydroxylates the furanocoumarin xanthotoxin at the 5 position. The activity was initially detected by screening 91 Arabidopsis seedlings overexpressing individual P450 enzymes against a panel of 50 compounds. To verify the activity, the gene was cloned and expressed in yeast. A related enzyme, encoded by the CYP82C2 gene, also catalyzed the same activity. The product, 5-hydroxyxanthotoxin, is glycosylated in plants at the newly introduced hydroxyl group. The enzyme was later shown to be involved in the production of fraxetin and sideretin, plant siderophores produced from scopoletin. CYP82C4 was a strong candidate for the enzyme catalyzing the hydroxylation of fraxetin because its expression is upregulated by iron deficiency. Mutation of the gene resulted in disappearance of sideretin and accumulation of fraxetin. The gene was expressed in yeast, and incubation of the microsomal fraction with fraxetin and NADPH resulted in production of sideretin (reduced form).
   enzyme: CYP82C2 [Arabidopsis thaliana], encoded by AT4G31970; evidence: PMID 18291319, 26352477. Note: The CYP82C2 gene of Arabidopsis thaliana, which encodes a cytochrome P-450 enzyme, is highly expressed under a variety of pathogen treatment conditions. One of the enzyme's activities was found to be the hydroxylation of xanthotoxin to 5-hydroxyxanthotoxin. Xanthotoxin is a therapeutic furanocoumarin, or psoralen, that is primarily found in plants belonging to the Apiaceae and Rutaceae families. The product, 5-hydroxyxanthotoxin, is glycosylated in plants at the newly introduced hydroxyl group|. The related Arabidopsis cytochrome P-P450 CYP82C4 is also able to catalyze this activity. A second activity is the 4-hydroxylation of indole-3-carbonyl nitrile to form 4-hydroxyindole-3-carbonyl nitrile. The α-ketonitrile of these compounds is susceptible to nucleophilic attack, resulting in the displacement of a cyanide ion.
7. S-adenosyl-L-methionine + 5-hydroxyxanthotoxin => S-adenosyl-L-homocysteine + isopimpinellin + H+ (EC 2.1.1.69; RXN-14041)
   no enzyme is linked to this step in the database
8. psoralen + a reduced [NADPH-hemoprotein reductase] + dioxygen => bergaptol + an oxidized [NADPH-hemoprotein reductase] + H2O (EC 1.14.14; RXN-8387)
   enzyme: psoralen 5-monooxygenase [Ammi majus], gene not recorded; activated by tetcyclacis (allosteric); inhibited by carbon monoxide; located in endoplasmic reticulum membrane
   follows step 3
9. bergaptol + S-adenosyl-L-methionine => bergapten + S-adenosyl-L-homocysteine (EC 2.1.1.69; 2.1.1.69-RXN)
   enzyme: bergaptol O-methyltransferase [Ammi majus], encoded by AmBMT. Note: Transcription of AmBMT peaked 7 hours after induction of dark grown cell cultures with cell wall extracts of Phytophthora sojae (formerly Phytophthora megasperma f.sp glycinea).
10. bergapten + dioxygen + a reduced [NADPH-hemoprotein reductase] => 8-hydroxybergapten + an oxidized [NADPH-hemoprotein reductase] + H2O (EC 1.14.14; RXN-24188)
   no enzyme is linked to this step in the database
11. S-adenosyl-L-methionine + 8-hydroxybergapten => S-adenosyl-L-homocysteine + isopimpinellin + H+ (EC 2.1.1; RXN-24189)
   no enzyme is linked to this step in the database

Genes (3): AT4G31940, AT4G31970, AmBMT
